One subsystem of iCN718, a genome-scale metabolic model of Acinetobacter baumannii AYE: 3 reactions and 6 genes.

reaction | equation | compartment | EC | gene rule | PMID
Na+/glutamate symport | L-Glutamate [extracellular space] + Sodium [extracellular space] -> L-Glutamate [cytosol] + Sodium [cytosol] | several | - | ABAYE_RS06975 or ABAYE_RS11110 | -
Intracellular transport | L-Glutamate [cytosol] -> L-Glutamate [endoplasmic reticulum] | several | - | - | -
L-glutamate transport via ABC system | ATP C10H12N5O13P3 [cytosol] + L-Glutamate [extracellular space] + H2O [cytosol] -> ADP C10H12N5O10P2 [cytosol] + L-Glutamate [cytosol] + H+ [cytosol] + Phosphate [cytosol] | several | 3.6.3.21 | artP and ABAYE_RS10980 and ABAYE_RS10985 and ABAYE_RS10975 | -

Genes: ABAYE_RS06975, ABAYE_RS11110, artP, ABAYE_RS10980, ABAYE_RS10985, ABAYE_RS10975

Subsystem: GLU transport